# IFIT1B
Organism: Homo sapiens
Identifier: Q5T764
Protein name: Protein IFIT1 homolog B

Regulation collected from pathway and interaction resources:
- Binding partners, no direction known: IFIT3 [HINT, HuRI, IntAct; PMID 21642987, 32296183]

Intercellular roles and location: intracellular